Pathways for synthesis of DPPC
The serpentine path to a novel mechanism-based inhibitor of acute inflammatory lung injury. Aron B. Fisher. J Appl Physiol (1985). 2014 Jun 15;116(12):1521-1530. PMC4064373, F5

Pathways for synthesis of DPPC. The de novo pathway requires phosphorylation of choline and subsequent acylation with palmitoyl CoAs. Choline can be derived from degradation of phosphatidylcholine (PC) or dietary sources. The reacylation (remodeling) pathway requires lyso-PC, derived from phospholipase A2 (PLA2) activity, that is then reacylated with palmitoyl CoA. CDP choline, cytidine diphosphocholine.
